Pathway figure: Mechanisms underlying hnRNPC/XB130-promoted NSCLC progression
Paper: Heterogeneous nuclear ribonucleoprotein C promotes non-small cell lung cancer progression by enhancing XB130 mRNA stability and translation. Qinrong Wang, et al. Cancer Cell Int. 2025;25(NA). PMC11727598, F9
Text mining of the figure suggests these Homo sapiens genes: DIS3L2, CLCN5, HNRNPC, SOD1, SOD2, SOD3, AFAP1L2, PIK3CA, PIK3CB, PIK3CD, PIK3CG, PIK3R3, PIK3R4, PIK3R5, PIK3R6, PIK3R1, PIK3R2, AKT1, AKT2, AKT3, ITK, SLC22A3

Caption: Mechanisms underlying hnRNPC/XB130-promoted NSCLC progression. In NSCLC cells, elevated levels of hnRNPC bind to XB130 mRNA 3’UTR. This interaction performs a dual function: first, hnRNPC enhances XB130 mRNA stability by inhibiting the recruitment of nucleases XRN1 and DIS3L2. Second, hnRNPC simultaneously interacts with eIF4E, a component of the eIF4F complex, thereby facilitating the proximity between the 5’ and 3’ ends of XB130 mRNA. This spatial arrangement supports the efficient recycling of ribosomes, thereby increasing the translation efficiency of XB130 mRNA. Together, these mechanisms result in the upregulation of XB130 expression, which subsequently activates the PI3K/Akt signaling pathway, thereby promoting cell proliferation and EMT in NSCLC
